Charged-LEU-tRNAs (cpd26698) in ModelSEED biochemistry

formula C34H46N12O22P3R, charge -2; SMILES *OP(=O)([O-])OC[C@H]1O[C@@H](n2ccc(N)nc2=O)[C@H](O)[C@@H]1OP(=O)([O-])OC[C@H]1O[C@@H](n2ccc(N)nc2=O)[C@H](O)[C@@H]1OP(=O)([O-])OC[C@H]1O[C@@H](n2cnc3c(N)ncnc32)[C@H](OC(=O)[C@@H]([NH3+])CC(C)C)[C@@H]1O

Synonyms: an L-leucyl-[tRNALeu]

MetaCyc Charged-LEU-tRNAs

Formed in:
- ATP + L-Leucine + LEU-tRNAs <=> PPi + AMP + H+ + Charged-LEU-tRNAs (rxn20029, EC 6.1.1.4)
Consumed in:
- Charged-LEU-tRNAs + General-Protein-Substrates <=> L-leucyl-protein + tRNA-Holder (rxn20030, EC 2.3.2.6)
- 1-amino-2-phosphorylethylphosphonate + Charged-LEU-tRNAs <=> Phosphate + H+ + [1-(2-amino-4-methylpentanamido)ethenyl]phosphonate + LEU-tRNAs (rxn22313, EC 2.3.2.-)
- Charged-LEU-tRNAs + Protein-N-terminal-L-Arginine <=> LEU-tRNAs + L-leucyl-L-arginyl-Protein (rxn40583, EC 2.3.2.6)
- H+ + Charged-LEU-tRNAs + Charged-PHE-tRNAs <=> LEU-tRNAs + PHE-tRNAs + Cyclo(L-leucyl-L-phenylalanyl) (rxn42100, EC 2.3.2.20)
- Charged-LEU-tRNAs + Proteins-With-N-Terminal-Asp <=> LEU-tRNAs + N-terminal-L-leucyl-L-aspartyl-Protein (rxn43057, EC 2.3.2.29)
- 2 Charged-LEU-tRNAs <=> 2 LEU-tRNAs + Cyclo(L-leucyl-L-leucyl) (rxn45534, EC 2.3.2.22)
- Charged-LEU-tRNAs + Protein-N-terminal-L-Lysine <=> LEU-tRNAs + L-leucyl-L-lysyl-Protein (rxn46385)
- Charged-LEU-tRNAs + L-Glutamyl-Peptides <=> LEU-tRNAs + N-terminal-L-leucyl-L-glutamyl-Protein (rxn47841)
- H+ + Charged-LEU-tRNAs + [(S)-1-aminoethyl]phosphonate <=> LEU-tRNAs + hydrogen (1S)-1-[(2S)-2-amino-4-methylpentanamido]ethylphosphonate (rxn59677)